Relations of Homo sapiens PPP1R16B in PhosphoSitePlus, through Pathway Commons

PPP1R16B has its phosphorylation controlled by PLK4 [PMID 34343028]; PRKCA [PMID 27939168].